Sodium phenylacetate and sodium benzoate
KEGG drug D10205
Also called: Ammonul (TN); Ucephan (TN)

## Properties
- Component: Sodium phenylacetate, Sodium benzoate

## Efficacy
- Antihyperammonemic

## Diseases
- Hyperammonemia

## Classification
- Anatomical Therapeutic Chemical (ATC) classification > A ALIMENTARY TRACT AND METABOLISM > A16 OTHER ALIMENTARY TRACT AND METABOLISM PRODUCTS > A16A OTHER ALIMENTARY TRACT AND METABOLISM PRODUCTS > A16AX Various alimentary tract and metabolism products > A16AX30 Sodium benzoate and sodium phenylacetate

## Comment
- Indication: urea cycle disorders (decreased elevated plasma ammonia glutamine levels)
- ATC code: A16AX30
- Product: D10205<US>

## Cross-references
- PubChem: 163312236
